Pathway: UDP-N-acetyl-alpha-D-glucosamine biosynthesis
Organism: Rhodopseudomonas palustris (strain HaA2)

Class: Nucleotide-sugar biosynthesis

Sub-pathway: N-acetyl-alpha-D-glucosamine 1-phosphate from alpha-D-glucosamine 6-phosphate (route II)
Step 2 of 2: Bifunctional protein GlmU, gene glmU (RPB_2855), UniProt Q2IW53, EC 2.7.7.23, 2.3.1.157
  alpha-D-glucosamine 1-phosphate + acetyl-CoA = N-acetyl-alpha-D-glucosamine 1-phosphate + CoA + H(+) [RHEA:13725]
  N-acetyl-alpha-D-glucosamine 1-phosphate + UTP + H(+) = UDP-N-acetyl-alpha-D-glucosamine + diphosphate [RHEA:13509]
  Cofactors: Mg(2+)
  Location: Cytoplasm
  Evidence for the pathway: by sequence model

Sub-pathway: UDP-N-acetyl-alpha-D-glucosamine from N-acetyl-alpha-D-glucosamine 1-phosphate
Step 1 of 1: Bifunctional protein GlmU, gene glmU (RPB_2855), UniProt Q2IW53, EC 2.7.7.23, 2.3.1.157
  alpha-D-glucosamine 1-phosphate + acetyl-CoA = N-acetyl-alpha-D-glucosamine 1-phosphate + CoA + H(+) [RHEA:13725]
  N-acetyl-alpha-D-glucosamine 1-phosphate + UTP + H(+) = UDP-N-acetyl-alpha-D-glucosamine + diphosphate [RHEA:13509]
  Cofactors: Mg(2+)
  Location: Cytoplasm
  Evidence for the pathway: by sequence model
